Metabolism and Regulation of Ascorbic Acid in Fruits
Metabolism and Regulation of Ascorbic Acid in Fruits. Xianzhe Zheng, et al. Plants (Basel). 2022 Jun;11(12):1602. PMC9228137, F1

The AsA metabolic pathway in plants. The main pathways for ascorbic acid synthesis in plants are L-galactose pathway, Myoinositol pathway, L-gulose pathway, and D-galacturonate pathway. Alase, aldono-lactonase; AO, ascorbate oxidas; APX, ascorbate peroxidase; DHA, dehydroascorbic acid; DHAR, dehydroascorbate reductase; GalUR, D-galacturonate reductase; GDH, L-galactose dehydrogenase; GGP, GDP-L-galactose-phosphorylase; GLDH, L-galactono-1,4-lactone dehydrogenase; GME, GDP-D-mannose3′, 5′-epimerase; GMP, GDP-mannose pyrophosphorylase; GPP, L-galactose-1-phosphate phosphatase; GSH, glutathione; GSSH, oxidized glutathione; GulLO, L-gulono-1,4-lactone oxidase; IMP, myoinositol monophosphatase; MDHA, monodehydroascorbic acid; MDHAR, monodehydroascorbate reductase; MIOX, myoinositol oxygenase; MIPS, myoinositol phosphate synthase; PGI, phosphoglucose isomerase; PMI, phosphomannose isomerase; PMM, phosphomannomutase.
